MNXR180894: Alpha-1,3-mannosyltransferase (doldpglcnacglcnacmanman)

Reaction: GDP (MNXM1103285) + PP-Dol(-a1)GlcNAc(4-b1)GlcNAc(4-b1)Man(3-a1)Man (MNXM148446) = GDP-alpha-D-mannose (MNXM1104188) + PP-Dol(-a1)GlcNAc(4-b1)GlcNAc(4-b1)Man (MNXM148445)
Not balanced or not checked.

The same reaction in each source database:
- BiGG G13MT (Alpha-1,3-mannosyltransferase (doldpglcnacglcnacmanman)): GDP C10H12N5O11P2 + H+ + PP-Dol(-a1)GlcNAc(4-b1)GlcNAc(4-b1)Man(3-a1)Man = GDP-D-mannose + PP-Dol(-a1)GlcNAc(4-b1)GlcNAc(4-b1)Man
- ModelSEED rxn35297 (alpha-1,3-mannosyltransferase (doldpglcnacglcnacmanman); R_G13MT): GDP-mannose + PP-Dol(-a1)GlcNAc(4-b1)GlcNAc(4-b1)Man = GDP + H+ + PP-Dol(-a1)GlcNAc(4-b1)GlcNAc(4-b1)Man(3-a1)Man
